Gli2 (MGI:MGI:95728)
Organism: Mus musculus
Type: Gene Ontology causal activity model

Annotated activities:
- Gli2 has DNA-binding transcription factor activity [direct assay: PMID 16880529]
- Gli2 has RNA polymerase II cis-regulatory region sequence-specific DNA binding; input Bmp2 [direct assay: PMID 16880529]
- Gli2 has RNA polymerase II cis-regulatory region sequence-specific DNA binding; input Fgf15 [direct assay: PMID 15614767]
- Gli2 has chromatin binding; input Mycn; occurs in metanephros [direct assay: PMID 16396903]
- Gli2 has chromatin binding; input Ccnd1; occurs in metanephros [direct assay: PMID 16396903]
- Gli2 has chromatin binding; input Sall1; occurs in metanephros [direct assay: PMID 16396903]
- Gli2 has chromatin binding; input Pax2; occurs in metanephros [direct assay: PMID 16396903]
- Gli2 acts causally upstream of or within embryonic digit morphogenesis [mutant phenotype: PMID 19056373]
- Gli2 acts causally upstream of or within kidney development (results in development of metanephros) [genetic interaction: PMID 11172440]
- Gli2 acts causally upstream of or within ventral spinal cord development (results in development of neural tube floor plate) [mutant phenotype: PMID 11748151]
- Gli2 acts causally upstream of or within proximal/distal pattern formation (occurs in eye) [genetic interaction: PMID 16342201]
- Gli2 acts causally upstream of or within floor plate formation (results in formation of anatomical entity rhombomere 2 floor plate) [mutant phenotype: PMID 9655799]
- Gli2 acts causally upstream of or within osteoblast differentiation [genetic interaction: PMID 22771375]
- Gli2 acts causally upstream of or within positive regulation of transcription by RNA polymerase II (input Nkx2-2) [direct assay: PMID 16950124]
- Gli2 acts causally upstream of or within dorsal/ventral neural tube patterning (occurs in neural tube) [mutant phenotype: PMID 19286674]
- Gli2 acts causally upstream of or within floor plate formation (results in formation of anatomical entity neural tube floor plate) [mutant phenotype: PMID 9636069, PMID 9655799]
- Gli2 acts causally upstream of or within anatomical structure development (results in development of anal canal) [genetic interaction: PMID 11485934]
- Gli2 acts causally upstream of or within positive regulation of cell population proliferation [genetic interaction, mutant phenotype: PMID 15496441, PMID 16054035, PMID 9731531]
- Gli2 acts causally upstream of or within positive regulation of transcription by RNA polymerase II [direct assay, genetic interaction: PMID 16611981, PMID 16880529]
- Gli2 acts causally upstream of or within in utero embryonic development [mutant phenotype: PMID 19056373]
- Gli2 acts causally upstream of or within floor plate formation (results in formation of anatomical entity rhombomere 4 floor plate) [mutant phenotype: PMID 9655799]
- Gli2 acts causally upstream of or within skeletal system development [mutant phenotype: PMID 9006072]
- Gli2 acts causally upstream of or within lung development (results in development of right lung rudiment) [mutant phenotype: PMID 9731531]
- Gli2 acts causally upstream of or within floor plate formation (results in formation of anatomical entity rhombomere 5 floor plate) [mutant phenotype: PMID 9655799]
- Gli2 acts causally upstream of or within ventral midline development (results in development of diencephalon floor plate) [genetic interaction: PMID 10725236]
- Gli2 acts causally upstream of or within mammary gland duct morphogenesis [mutant phenotype: PMID 11783999]
- Gli2 acts causally upstream of or within neural tube development [mutant phenotype: PMID 19056373]
- Gli2 acts causally upstream of or within pituitary gland development (results in development of future neurohypophysis) [genetic interaction: PMID 10725236]
- Gli2 acts causally upstream of or within dorsal/ventral pattern formation (occurs in optic stalk) [genetic interaction: PMID 16342201]
- Gli2 acts causally upstream of or within obsolete cellular response to organic cyclic compound [direct assay: PMID 19103752]
- Gli2 acts causally upstream of or within floor plate formation (results in formation of anatomical entity rhombomere 6 floor plate) [mutant phenotype: PMID 9655799]
- Gli2 acts causally upstream of or within smoothened signaling pathway (part of dorsal/ventral neural tube patterning) [genetic interaction: PMID 17395647, PMID 20159594]
- Gli2 acts causally upstream of or within spinal cord ventral commissure morphogenesis [mutant phenotype: PMID 10409510]
- Gli2 acts causally upstream of or within tube development (results in development of esophagus) [genetic interaction: PMID 9731531]
- Gli2 acts causally upstream of or within developmental growth (occurs in midbrain) [mutant phenotype: PMID 16571630]
- Gli2 acts causally upstream of or within anatomical structure development (results in development of urethra of male) [mutant phenotype: PMID 11485934]
- Gli2 acts causally upstream of or within morphogenesis of an epithelium [mutant phenotype: PMID 16707121]
- Gli2 acts causally upstream of or within floor plate formation (results in formation of anatomical entity rhombomere 1 floor plate) [mutant phenotype: PMID 9655799]
- Gli2 acts causally upstream of or within cell differentiation (occurs in neural tube floor plate) [mutant phenotype: PMID 9636069]
- Gli2 acts causally upstream of or within heart development (results in development of outflow tract) [genetic interaction: PMID 11172440]
- Gli2 acts causally upstream of or within dorsal/ventral neural tube patterning (occurs in diencephalon floor plate) [direct assay: PMID 9247260]
- Gli2 acts causally upstream of or within spinal cord dorsal/ventral patterning [mutant phenotype: PMID 11748151]
- Gli2 acts causally upstream of or within head development [mutant phenotype: PMID 19056373]
- Gli2 acts causally upstream of or within floor plate formation (results in formation of anatomical entity rhombomere 8 floor plate) [mutant phenotype: PMID 9655799]
- Gli2 acts causally upstream of or within odontogenesis of dentin-containing tooth [genetic interaction: PMID 9655803]
- Gli2 acts causally upstream of or within osteoblast development [mutant phenotype: PMID 16880529]
- Gli2 acts causally upstream of or within dorsal/ventral neural tube patterning (occurs in hindbrain) [direct assay: PMID 9247260]
- Gli2 acts causally upstream of or within negative regulation of apoptotic process [direct assay: PMID 19056373]
- Gli2 acts causally upstream of or within negative regulation of chondrocyte differentiation [mutant phenotype: PMID 17328886]
- Gli2 acts causally upstream of or within tube development (results in development of trachea) [genetic interaction: PMID 9731531]
- Gli2 acts causally upstream of or within cochlea morphogenesis [mutant phenotype: PMID 17395647]
- Gli2 acts causally upstream of or within smoothened signaling pathway [mutant phenotype: PMID 19056373]
- Gli2 acts causally upstream of or within ventral midline development (results in development of neural tube floor plate) [mutant phenotype: PMID 10725236]
- Gli2 acts causally upstream of or within notochord regression [genetic interaction: PMID 10725236]
- Gli2 acts causally upstream of or within smoothened signaling pathway (part of ventral spinal cord interneuron specification; occurs in interneuron; occurs in future spinal cord) [genetic interaction: PMID 15215207]
- Gli2 acts causally upstream of or within spinal cord motor neuron differentiation (occurs in neural tube; results in acquisition of features of motor neuron) [mutant phenotype: PMID 21552265]
- Gli2 acts causally upstream of or within smoothened signaling pathway (occurs in retina) [mutant phenotype: PMID 19124651]
- Gli2 acts causally upstream of or within positive regulation of neuron differentiation [genetic interaction: PMID 16950124]
- Gli2 acts causally upstream of or within anatomical structure formation involved in morphogenesis (results in formation of anatomical entity trachea) [genetic interaction: PMID 9731531]
- Gli2 acts causally upstream of or within branching morphogenesis of an epithelial tube [mutant phenotype: PMID 9731531]
- Gli2 acts causally upstream of or within developmental growth (occurs in hindbrain) [mutant phenotype: PMID 16571630]
- Gli2 acts causally upstream of or within pattern specification process (occurs in cerebellum) [mutant phenotype: PMID 8575294]
- Gli2 acts causally upstream of or within mammary gland development (results in development of mammary gland duct) [mutant phenotype: PMID 11783999]
- Gli2 acts causally upstream of or within anatomical structure development (results in development of cloacal membrane) [mutant phenotype: PMID 11485934]
- Gli2 acts causally upstream of or within cerebellar cortex morphogenesis [genetic interaction: PMID 16571625]
- Gli2 acts causally upstream of or within axon guidance (occurs in hindbrain) [mutant phenotype: PMID 10409510]
- Gli2 acts causally upstream of or within embryonic digestive tract development [mutant phenotype: PMID 10693670]
- Gli2 acts causally upstream of or within prostatic bud formation (results in formation of anatomical entity prostate gland) [mutant phenotype: PMID 16707121]
- Gli2 acts causally upstream of or within floor plate formation (results in formation of anatomical entity rhombomere 7 floor plate) [mutant phenotype: PMID 9655799]
- Gli2 acts causally upstream of or within hindbrain development (results in development of cerebellum) [mutant phenotype: PMID 8575294]
- Gli2 acts causally upstream of or within positive regulation of transcription by RNA polymerase II (input Bmp2) [direct assay: PMID 16880529]
- Gli2 acts causally upstream of or within smoothened signaling pathway involved in spinal cord motor neuron cell fate specification (part of spinal cord motor neuron cell fate specification; occurs in future spinal cord; occurs in motor neuron) [genetic interaction: PMID 15215207]
- Gli2 acts causally upstream of or within positive regulation of cell population proliferation (occurs in neural tube) [genetic interaction: PMID 19056373]
- Gli2 acts causally upstream of or within regulation of smoothened signaling pathway (part of dorsal/ventral neural tube patterning; occurs in neural tube) [genetic interaction: PMID 28817564]
- Gli2 acts causally upstream of or within axon guidance (occurs in future spinal cord) [mutant phenotype: PMID 10409510]
- Gli2 acts causally upstream of or within cell differentiation (occurs in neural tube lateral wall) [mutant phenotype: PMID 9655799]
- Gli2 acts causally upstream of or within smoothened signaling pathway (part of regulation of cerebellar granule cell precursor proliferation; occurs in cerebellum; occurs in granule cell) [genetic interaction, mutant phenotype: PMID 16571625]
- Gli2 acts causally upstream of or within floor plate formation (results in formation of anatomical entity rhombomere 3 floor plate) [mutant phenotype: PMID 9655799]
- Gli2 acts causally upstream of or within anterior/posterior pattern specification [genetic interaction: PMID 22841643]
- Gli2 acts causally upstream of or within floor plate formation (results in formation of anatomical entity future midbrain floor plate) [mutant phenotype: PMID 9655799]
- Gli2 acts causally upstream of or within positive regulation of DNA-templated transcription [mutant phenotype: PMID 18590716]
- Gli2 acts causally upstream of or within negative regulation of transcription by RNA polymerase II [genetic interaction: PMID 16611981]
- Gli2 acts causally upstream of or within hindgut morphogenesis [mutant phenotype: PMID 11485934]
- Gli2 acts causally upstream of or within pattern specification process (occurs in trunk somite) [genetic interaction: PMID 14602680]
- Gli2 acts causally upstream of or within lung development (results in development of lung) [genetic interaction: PMID 10725236]
- Gli2 acts causally upstream of or within neuron development (occurs in spinal cord; results in development of spinal accessory motor neuron) [mutant phenotype: PMID 16267219]
- Gli2 acts causally upstream of or within chondrocyte differentiation (results in acquisition of features of chondrocyte) [genetic interaction: PMID 23333501]
- Gli2 has protein binding; input Sufu [physical interaction: PMID 19286674]
- Gli2 has protein binding; input Spop [physical interaction: PMID 19684112]
- Gli2 has protein binding; input Btrc [physical interaction: PMID 16611981]
- Gli2 has sequence-specific DNA binding [direct assay: PMID 16611981]
- Gli2 has transcription cis-regulatory region binding; input Hes1 [direct assay: PMID 19124651]
Other statements:
- Gli2 (located in ciliary tip (part of fibroblast)) [direct assay: PMID 21653639]
- Gli2 (located in cilium (part of embryonic stem cell)) [direct assay: PMID 19654211]
- Gli2 (located in cilium (part of fibroblast)) [direct assay: PMID 19684112]
- Gli2 (located in cilium (part of heart)) [direct assay: PMID 19654211]
- Gli2 (located in cilium) [direct assay: PMID 19286674]
- Gli2 (located in cytoplasm (part of fibroblast)) [direct assay: PMID 19684112]
- Gli2 (located in cytoplasm) [direct assay: PMID 19286674]
- Gli2 (located in membrane) [direct assay: PMID 19286674]
- Gli2 (located in motile cilium) [direct assay: PMID 18590716]
- Gli2 (located in nuclear speck (part of fibroblast)) [direct assay: PMID 19684112]
- Gli2 (located in nucleus (part of fibroblast)) [direct assay: PMID 19684112]
- Gli2 (located in nucleus (part of tail central nervous system)) [direct assay: PMID 18590716]
- Gli2 (located in nucleus) [direct assay: PMID 16316410]